Reaction: H2O + GA2 <-> N-Acetylgalactosamine + beta-D-Galactosyl-1,4-beta-D-glucosylceramide (SABIO-RK)
MetaNetX Reaction: MNXR173039

Homo sapiens: beta-N-acetylhexosaminidase (EC 3.2.1.52).
  - GA2 + H2O => beta-D-Galactosyl-1,4-beta-D-glucosylceramide + N-Acetylgalactosamine; rate law Michaelis-Menten; pH 3.8, 37 °C; Km(GA2) 0.00111 M, concentration(GA2) 2.3e-05 to 0.00186 M
  - GA2 + H2O => N-Acetylgalactosamine + beta-D-Galactosyl-1,4-beta-D-glucosylceramide; rate law Michaelis-Menten; pH 3.8, 37 °C; Km(GA2) 0.00111 M, concentration(GA2) 2.3e-05 to 0.00186 M
  - H2O + GA2 => beta-D-Galactosyl-1,4-beta-D-glucosylceramide + N-Acetylgalactosamine; rate law Competitive inhibition; pH 3.8, 37 °C; concentration(GA2) 2.3e-05 to 0.00186 M, Ki(Globoside) 0.000245 M
Homo sapiens: beta-N-acetylhexosaminidase (EC 3.2.1.52), HEXA (P06865), HEXB (P07686). Source: Studies on the substrate specificity of hexosaminidase A and B from liver (PMID 4346630).
  - H2O + GA2 => beta-D-Galactosyl-1,4-beta-D-glucosylceramide + N-Acetylgalactosamine; tissue liver; rate law Michaelis-Menten; pH 3.8, 37 °C; concentration(GA2) 2.3e-05 to 0.00186 M, Km(GA2) 0.000439 M
Homo sapiens: beta-N-acetylhexosaminidase (EC 3.2.1.52), HEXB (P07686). Source: Studies on the substrate specificity of hexosaminidase A and B from liver (PMID 4346630).
  - GA2 + H2O => beta-D-Galactosyl-1,4-beta-D-glucosylceramide + N-Acetylgalactosamine; tissue liver; rate law Michaelis-Menten; pH 3.8, 37 °C; Km(GA2) 0.002 M, concentration(GA2) 2.3e-05 to 0.00186 M
  - H2O + GA2 => beta-D-Galactosyl-1,4-beta-D-glucosylceramide + N-Acetylgalactosamine; tissue liver; inhibited by N-Acetyl-D-galactosaminyl-(N-acetylneuraminyl)-D-galactosyl-D-glucosylceramide; rate law Competitive inhibition; pH 3.8, 37 °C; Ki(N-Acetyl-D-galactosaminyl-(N-acetylneuraminyl)-D-galactosyl-D-glucosylceramide) 0.000355 M, concentration(GA2) 2.3e-05 to 0.00186 M
  - GA2 + H2O => N-Acetylgalactosamine + beta-D-Galactosyl-1,4-beta-D-glucosylceramide; tissue liver; inhibited by Globoside; rate law Competitive inhibition; pH 3.8, 37 °C; Ki(Globoside) 0.000232 M, concentration(GA2) 2.3e-05 to 0.00186 M
  - H2O + GA2 => N-Acetylgalactosamine + beta-D-Galactosyl-1,4-beta-D-glucosylceramide; tissue liver
  - GA2 + H2O => N-Acetylgalactosamine + beta-D-Galactosyl-1,4-beta-D-glucosylceramide; tissue liver
  - GA2 + H2O => N-Acetylgalactosamine + beta-D-Galactosyl-1,4-beta-D-glucosylceramide; tissue liver; inhibited by p-Hydroxymercuribenzoate